Arginine and Proline Metabolism in Escherichia coli ATCC 8739
Subsystem of iEcolC_1368, a genome-scale metabolic model of Escherichia coli ATCC 8739. It holds 41 reactions and 41 genes.

reaction | equation | compartment | EC | gene rule | PMID
ACODA: Acetylornithine deacetylase | N2-Acetyl-L-ornithine + H2O → Acetate + Ornithine | cytosol | 3.5.1.16, 3.5.1.14 | EcolC_4059 | -
OCBT: Ornithine carbamoyltransferase | Carbamoyl phosphate + Ornithine ⇌ L-Citrulline + H+ + Phosphate | cytosol | 2.1.3.3 | EcolC_3758 | -
ARGSS: Argininosuccinate synthase | L-Aspartate + ATP + L-Citrulline → AMP + N(omega)-(L-Arginino)succinate + H+ + Diphosphate | cytosol | 6.3.4.5 | EcolC_0527 | -
ARGSL: Argininosuccinate lyase | N(omega)-(L-Arginino)succinate ⇌ L-Arginine + Fumarate | cytosol | 4.3.2.1 | EcolC_4056 | -
ARGDC: Arginine decarboxylase | L-Arginine + H+ → Agmatine + CO2 | cytosol | 4.1.1.19 | EcolC_3910 | -
AGMT: Agmatinase | Agmatine + H2O → Putrescine + Urea | cytosol | 3.5.3.11 | EcolC_0774 | -
PTRCTA: Putrescine Transaminase | 2-Oxoglutarate + Putrescine → 4-Aminobutanal + L-Glutamate | cytosol | 2.6.1.29, 2.6.1.82 | EcolC_0627 | -
ABUTD: Aminobutyraldehyde dehydrogenase | 4-Aminobutanal + H2O + NAD+ → 4-Aminobutanoate + 2 H+ + NADH | cytosol | 1.2.1.19, 1.2.1.3, 1.2.1.- | EcolC_2215 | -
ABTA: 4-aminobutyrate transaminase | 4-Aminobutanoate + 2-Oxoglutarate → L-Glutamate + Succinic semialdehyde | cytosol | 2.6.1.19 | EcolC_1044 or EcolC_2323 | -
ACOTA: Acetylornithine transaminase | N2-Acetyl-L-ornithine + 2-Oxoglutarate ⇌ N-Acetyl-L-glutamate 5-semialdehyde + L-Glutamate | cytosol | 2.6.1.11 | EcolC_1884 or EcolC_0353 | -
AGPR: N-acetyl-g-glutamyl-phosphate reductase | N-Acetyl-L-glutamate 5-semialdehyde + NADP+ + Phosphate ⇌ N-Acetyl-L-glutamyl 5-phosphate + H+ + NADPH | cytosol | 1.2.1.38 | EcolC_4058 | -
NACODA: N-acetylornithine deacetylase | N-Acetyl-L-glutamate 5-semialdehyde + H2O → Acetate + L-Glutamate 5-semialdehyde | cytosol | - | EcolC_4059 | -
G5SADs: L-glutamate 5-semialdehyde dehydratase (spontaneous) | L-Glutamate 5-semialdehyde → 1-Pyrroline-5-carboxylate + H2O + H+ | cytosol | - | none (spontaneous) | -
P5CD: 1-pyrroline-5-carboxylate dehydrogenase | 1-Pyrroline-5-carboxylate + 2 H2O + NAD+ → L-Glutamate + H+ + NADH | cytosol | 1.5.1.12, 1.2.1.88 | EcolC_2581 | -
ACGS: N-acetylglutamate synthase | Acetyl-CoA + L-Glutamate → N-Acetyl-L-glutamate + CoA + H+ | cytosol | 2.3.1.1 | EcolC_0897 | -
ACGK: Acetylglutamate kinase | N-Acetyl-L-glutamate + ATP → N-Acetyl-L-glutamyl 5-phosphate + ADP | cytosol | 2.7.2.8 | EcolC_4057 | -
GLU5K: Glutamate 5-kinase | ATP + L-Glutamate → ADP + L-Glutamate 5-phosphate | cytosol | 2.7.2.11 | EcolC_3339 | -
G5SD: Glutamate-5-semialdehyde dehydrogenase | L-Glutamate 5-phosphate + H+ + NADPH → L-Glutamate 5-semialdehyde + NADP+ + Phosphate | cytosol | 1.2.1.41 | EcolC_3338 | -
UNK3: 2-keto-4-methylthiobutyrate transamination | 2-keto-4-methylthiobutyrate + L-Glutamate → 2-Oxoglutarate + L-Methionine | cytosol | 2.6.1.57, 2.6.1.5 | EcolC_3974 | -
SOTA: Succinylornithine transaminase | 2-Oxoglutarate + N2-Succinyl-L-ornithine → L-Glutamate + N2-Succinyl-L-glutamate 5-semialdehyde | cytosol | 2.6.1.81 | EcolC_1884 | -
SGSAD: Succinylglutamic semialdehyde dehydrogenase | H2O + NAD+ + N2-Succinyl-L-glutamate 5-semialdehyde → 2 H+ + NADH + N2-Succinyl-L-glutamate | cytosol | 1.2.1.71 | EcolC_1886 | -
SGDS: Succinylglutamate desuccinylase | H2O + N2-Succinyl-L-glutamate → L-Glutamate + Succinate | cytosol | 3.5.1.96 | EcolC_1888 | -
P5CR: Pyrroline-5-carboxylate reductase | 1-Pyrroline-5-carboxylate + 2 H+ + NADPH → NADP+ + L-Proline | cytosol | 1.5.1.2 | EcolC_3246 | -
PROD2: Proline dehydrogenase | FAD + L-Proline → 1-Pyrroline-5-carboxylate + FADH2 + H+ | cytosol | 1.5.-.-, 1.5.99.8 | EcolC_2581 | -
GHBDHx: Gamma-hydroxybutyrate dehydrogenase (NADH) | H+ + NADH + Succinic semialdehyde ⇌ Gamma-hydroxybutyrate + NAD+ | cytosol | 1.1.1.61 | EcolC_4139 | -
SSALy: Succinate-semialdehyde dehydrogenase (NADP) | H2O + NADP+ + Succinic semialdehyde → 2 H+ + NADPH + Succinate | cytosol | 1.2.1.79, 1.2.1.16 | EcolC_1045 or EcolC_2133 | -
SSALx: Succinate-semialdehyde dehydrogenase (NAD) | H2O + NAD+ + Succinic semialdehyde → 2 H+ + NADH + Succinate | cytosol | 1.2.1.16, 1.2.1.24 | EcolC_2133 | -
SPMS: Spermidine synthase | S-Adenosylmethioninamine + Putrescine → 5-Methylthioadenosine + H+ + Spermidine | cytosol | 2.5.1.16 | EcolC_3538 | -
MTAN: Methylthioadenosine nucleosidase | 5-Methylthioadenosine + H2O → 5-Methylthio-D-ribose + Adenine | cytosol | 3.2.2.9, 3.2.2.16 | EcolC_3500 | -
GSPMDS: Glutathionylspermidine synthetase | ATP + Reduced glutathione + Spermidine → ADP + Glutathionylspermidine + H+ + Phosphate | cytosol | 6.3.1.8, 6.3.1.9 | EcolC_0705 | -
GSPMDA: Glutathionylspermidine amidase | Glutathionylspermidine + H2O → Reduced glutathione + Spermidine | cytosol | 3.5.1.-, 3.5.1.78 | EcolC_0705 | -
SPMDAT1: Spermidine acetyltransferase | Acetyl-CoA + Spermidine → N1-Acetylspermidine + CoA + H+ | cytosol | 2.3.1.57 | EcolC_2046 | -
SPMDAT2: Spermidine acetyltransferase (N8) | Acetyl-CoA + Spermidine → CoA + H+ + N8-Acetylspermidine | cytosol | 2.6.1.29, 2.3.1.57 | EcolC_2046 | -
AST: Arginine succinyltransferase | L-Arginine + Succinyl-CoA → CoA + H+ + N2-Succinyl-L-arginine | cytosol | 2.3.1.109 | EcolC_1885 | -
SADH: Succinylarginine dihydrolase | 2 H2O + 2 H+ + N2-Succinyl-L-arginine → CO2 + 2 Ammonium + N2-Succinyl-L-ornithine | cytosol | 3.5.3.23 | EcolC_1887 | -
ORNDC: Ornithine Decarboxylase | H+ + Ornithine → CO2 + Putrescine | cytosol | 4.1.1.17 | EcolC_0749 or EcolC_2963 | -
ADMDC: Adenosylmethionine decarboxylase | S-Adenosyl-L-methionine + H+ → S-Adenosylmethioninamine + CO2 | cytosol | 4.1.1.50 | EcolC_3539 | -
APCS: Aminopropylcadaverine synthase | 1,5-Diaminopentane + S-Adenosylmethioninamine → 5-Methylthioadenosine + H+ + N-3-aminopropyl-1,5-diaminopentane | cytosol | 2.5.1.16 | EcolC_3538 | -
ARGDCpp: Arginine decarboxylase | L-Arginine + H+ → Agmatine + CO2 | periplasm | 4.1.1.19 | EcolC_0773 | -
AMPTASEPG: Aminopeptidase (pro-gly) | H2O + L-Prolinylglycine → Glycine + L-Proline | cytosol | - | EcolC_3752 or EcolC_3344 or EcolC_1154 or EcolC_2664 | -
CBPS: Carbamoyl-phosphate synthase (glutamine-hydrolysing) | 2 ATP + L-Glutamine + H2O + Bicarbonate → 2 ADP + Carbamoyl phosphate + L-Glutamate + 2 H+ + Phosphate | cytosol | 6.3.5.5 | EcolC_3623 and EcolC_3622 | -